ACP1 (SGD:S000001675)
GO-CAM causal activity model. Organism: Saccharomyces cerevisiae S288C.

Annotated activities:
- ACP1 has acyl carrier activity [sequence similarity: PMID 8394042]
- ACP1 acts in lipoate biosynthetic process [mutant phenotype: PMID 9187370]
- ACP1 acts in iron-sulfur cluster assembly [mutant phenotype: PMID 27540631]
Other statements:
- ACP1 (located in mitochondrion) [high throughput direct assay: PMID 24769239]
- ACP1 (part of mitochondrial [2Fe-2S] assembly complex) [physical interaction: PMID 27540631]